NFATC2 (nuclear factor of activated T cells 2)
Homo sapiens, PhosphoSitePlus regulatory sites

Protein type: DNA-binding; Transcription factor
UniProt: Q13469

Modified sites with a known effect (1):
- S79 phosphorylation: YSPLASLsGEPPGRF | function: molecular association, regulation; intracellular localization | process: transcription, induced | protein binding: PPP3CA (induced) | note: nuclear translocation, TCR-mediated IL-2 and TNF-alpha production | PMID 29357353
